Reaction: ATP + 1-Phosphatidyl-1D-myo-inositol 5-phosphate <-> ADP + 1-Phosphatidyl-D-myo-inositol 4,5-bisphosphate (SABIO-RK)

Homo sapiens: 1-phosphatidylinositol-5-phosphate 4-kinase (EC 2.7.1.149).
  - ATP + 1-Phosphatidyl-1D-myo-inositol 5-phosphate => ADP + 1-Phosphatidyl-D-myo-inositol 4,5-bisphosphate; recombinant; pH 7.6, 22 °C; concentration(1-Phosphatidyl-1D-myo-inositol 5-phosphate) 2.5e-07 to 0.0001 M, concentration(ATP) 5e-05 M, Vmax 5.167e-08 mol s^-1 g^-1, Vmax/Km(1-Phosphatidyl-1D-myo-inositol 5-phosphate) 0.00235 l g^-1 s^-1, Km(1-Phosphatidyl-1D-myo-inositol 5-phosphate) 2.2e-05 M
Homo sapiens: 1-phosphatidylinositol-5-phosphate 4-kinase (EC 2.7.1.149), PIP4K2A (P48426). Source: PIP4Kbeta interacts with and modulates nuclear localization of the high-activity PtdIns5P-4-kinase isoform PIP4Kalpha (PMID 20583997).
  - 1-Phosphatidyl-1D-myo-inositol 5-phosphate + ATP => ADP + 1-Phosphatidyl-D-myo-inositol 4,5-bisphosphate; recombinant; pH 7.4; concentration(ATP) 2e-05 M, Vmax 7.767e-06 ± 5.093e-07 mol s^-1 g^-1, Km(1-Phosphatidyl-1D-myo-inositol 5-phosphate) 5e-05 M, concentration(1-Phosphatidyl-1D-myo-inositol 5-phosphate) 0 to 0.0002 M
Homo sapiens: 1-phosphatidylinositol-5-phosphate 4-kinase (EC 2.7.1.149), PIP4K2B (P78356). Source: PIP4Kbeta interacts with and modulates nuclear localization of the high-activity PtdIns5P-4-kinase isoform PIP4Kalpha (PMID 20583997).
  - 1-Phosphatidyl-1D-myo-inositol 5-phosphate + ATP => 1-Phosphatidyl-D-myo-inositol 4,5-bisphosphate + ADP; recombinant; pH 7.4; Km(1-Phosphatidyl-1D-myo-inositol 5-phosphate) 3e-05 M, concentration(1-Phosphatidyl-1D-myo-inositol 5-phosphate) 0 to 0.0002 M, concentration(ATP) 2e-05 M, Vmax 3.367e-09 ± 2.333e-10 mol s^-1 g^-1